Candidate Homo sapiens genes, from OCR of the figure and alias matching: IDH1, IDH2, GABPA, NFE2L2, AKT1, AKT2, AKT3, PIK3CA, PIK3CB, PIK3CD, PIK3CG, PIK3R3, PIK3R4, PIK3R5, PIK3R6, PIK3R1, PIK3R2, KMT2A, TXN, PSMA1, PSMA2, PSMA3, PSMA4, PSMA5, PSMA6, PSMA7, PSMA8, PSMB1, PSMB10, PSMB2, PSMB3, PSMB4, PSMB5, PSMB6, PSMB7, PSMB8, PSMB9, PSMC1, PSMC2, PSMC3, PSMC4, PSMC5, PSMC6, PSMD1, PSMD10, PSMD11, PSMD12, PSMD13, PSMD14, PSMD2, PSMD3, PSMD4, PSMD5, PSMD6, PSMD7, PSMD8, PSMD9, PSME1, PSME2, PSME3, PSMF1, SEM1, USP5, SLCO6A1, GSTK1, GSTA1, GSTA2, GSTA3, GSTA4, GSTA5, GSTM1, GSTM2, GSTM3, GSTM4, GSTM5, GSTO1, GSTO2, GSTP1, GSTT1, GSTT2, GSTZ1, GSTT2B, PARK7, KEAP1, HMOX1, ALYREF

Caption: DJ-1’s mechanisms involved in Nrf2 pathway regulation. A) Schematic representation of the proteins and chemical substances, their connections, and the outcomes. (1) DJ-1 stabilizes Nrf2 by favoring Nrf2 free form, possibly by promoting the dissociation from its inhibitor, the Kelch-like ECH-associated protein1 (Keap1) [,]. (2) DJ-1 is also able to modulate Nrf2 signaling, activating it in a PI3K/Akt-dependent manner [, , , ]. As a result of the DJ-1-mediated activation of the pathway, nuclear Nrf2 triggers the expression of specific enzymes involved in antioxidant responses, such as (3) NAD(P)H quinone oxidoreductase-1 (NQO1) [,,, , , ], (4) heme oxygenase-1 (HO-1) [,,, , , , ,], (5) Glutathione S-transferase (GST) [,] (6) Isocitrate dehydrogenase (IDH) [] and (7) Trx1 []. (8) The DJ-1 based peptide ND-13 is a DJ-1 and TAT-based peptide with therapeutic potential, promoting DJ-1-dependent activation of Nrf2 antioxidant mechanism []. (9) Several chemical substances (11-Dehydrosinulariolide [], Compound B [], Bibenzyl compound 20C [], Rosmarinic acid [], Cu(II)ATSM [], Morinda citrifolia’s Active Principle Scopoletin [], Tauroursodeoxycholic acid [] and Salidroside []) have also been described with a promising effect in enhancing DJ-1-mediated Nrf2 signaling activation. (10) Furthermore, DJ-1 is involved in a loop regulatory mechanism of the 20S proteasome that provides a balance in protein degradation processes. DJ-1 may bind to 20S proteasome, inhibiting its action together with NQO1 enzyme. Contrarily, the DJ-1-mediated Nrf2 activation also leads to 20S proteasome enhancement []. B) The influence of DJ-1 mutations and the importance of DJ-1 cysteine residues in the protein’s signaling regulation mechanisms.
Paper: Modulation of signaling pathways by DJ-1: An updated overview. Margarida Neves, et al. Redox Biol. 2022 May;51:102283. PMC8928136, F6
Pathway figure: Signaling pathways by DJ-1: An updated overview
